BRL 37344
Mesocricetus auratus, Comparative Toxicogenomics Database, MeSH C057368

Effects on cell and tissue processes:
- BRL 37344 results in increased lipid catabolic process, in Adipocytes, White (PMID 10344530)
